From Insect Bites to a Skin Autoimmune Disease: A Conceivable Pathway to Endemic Pemphigus Foliaceus
From Insect Bites to a Skin Autoimmune Disease: A Conceivable Pathway to Endemic Pemphigus Foliaceus. Ning Li, et al. Front Immunol. 2022;13:907424. PMC9186141, F1

Pathways from insect bites to Endemic Pemphigus Foliaceus (EPF). (A) During chronic exposure to sand fly L. longipalpis bites, insect salivary proteins including LJM17 and LJM11 are injected into the upper dermis of human skin and elicit a host anti-saliva immune response. Some of the non-pathogenic anti-LJM17 and anti-LJM11 antibodies (Abs) cross-react with human Dsg1 through molecular mimicry. Subsequent intramolecular epitope spreading (ES) and isotype switch, the humoral IgG response will go from non-pathogenic cross-reactive epitopes to pathogenic epitopes of Dsg1 resulting in the production of pathogenic IgG4 autoantibodies (Abs). (B) Following exposure to sand fly P. papatasi bites, insect salivary proteins including PpSP32 are injected into the upper dermis. PpSP32 protein would interact with Dsg1 and Dsg3 to form immunogenic molecular complexes which elicit an Abs response through the mechanism of intermolecular ES (from the PpSP32 antigen to Dsg1 or Dsg3). These Abs would in time lead to the Tunisian EPF. Experimental data, to date, shows that the cross-reactive Abs against Dsg1 induced by LJM17 and LJM11 from L. longipalpis and the Abs against Dsg1 and Dsg3 following immunization with PpSP32 antigen from P. papatasi are not pathogenic.

Automatic matches of the figure's words to Drosophila melanogaster gene names (unchecked): abs, es, Fs
